7,8-dihydroneopterin triphosphate biosynthesis in Exiguobacterium artemiae (strain DSM 17290 / CCUG 55495 / CIP 109462 / JCM 13490 / 255-15) (Exiguobacterium sibiricum)

Class: Cofactor biosynthesis

Sub-pathway: 7,8-dihydroneopterin triphosphate from GTP
Step 1 of 1: GTP cyclohydrolase FolE2, gene folE2 (Exig_0229), UniProt B1YHT1, EC 3.5.4.16
  GTP + H2O = 7,8-dihydroneopterin 3'-triphosphate + formate + H(+) [RHEA:17473]
  Function: Converts GTP to 7,8-dihydroneopterin triphosphate.
  Evidence for the pathway: by sequence model
